Organism: Escherichia coli O17:K52:H18 (strain UMN026 / ExPEC)

Member: Glycogen debranching enzyme, gene glgX (ECUMN_3895), UniProt B7NE41, EC 3.2.1.196
  Hydrolysis of (1->6)-alpha-D-glucosidic linkages to branches with degrees of polymerization of three or four glucose residues in limit dextrin.
  Evidence for the pathway: by sequence model

Pathway: glycogen degradation (glycan degradation) in Escherichia coli O17:K52:H18 (strain UMN026 / ExPEC).
